Pathway figure: STRING analysis of the relationship between genes
Paper: Understanding the Pathogenesis of Kawasaki Disease by Network and Pathway Analysis. Yu-wen Lv, et al. Comput Math Methods Med. 2013;2013:989307. PMC3606754, Figure 2
Automatic matches of the figure's words to Homo sapiens gene names (unchecked): MMP11, ABO, PC, RETN, MIF, BTNL2, MMP3, KDR, TGFB2, HLA-G, MICA, VEGFA, HP, CRP, HLA-B, TH, ACE, LTA, TPH2, MSH6

Caption: STRING analysis of the relationship between genes. The network nodes represent the proteins encoded by the genes. Seven different colored lines link a number of nodes and represent seven types of evidence used in predicting associations. Among these significant genes, VWA7, PRRC2A, and ABHD16A were not identified. A red line indicates the presence of fusion evidence; a green line represents neighborhood evidence; a blue line represents cooccurrence evidence; a purple line represents experimental evidence; a yellow line represents text mining evidence; a light blue line represents database evidence [, ] and a black line represents coexpression evidence.
